MNXR175838: RXN-10796.c

Reaction: acetyl-CoA (MNXM1104266) + 5 malonyl-CoA (MNXM1106093) = 1,8-Dihydroxy-3-methylnaphthalene (MNXM12429) + 6 CO2 (MNXM13) + 6 CoA (MNXM727276) + O2 (MNXM735438)
Not balanced or not checked.
Compounds:
- acetyl-CoA (MNXM1104266; chebi:57288), C23H34N7O17P3S, charge -4, SMILES CC(=O)SCCNC(=O)CCNC(=O)[C@H](O)C(C)(C)COP(=O)([O-])OP(=O)([O-])OC[C@H]1O[C@@H](N2C=NC3=C2N=CN=C3N)[C@H](O)[C@@H]1OP(=O)([O-])[O-]
- malonyl-CoA (MNXM1106093; chebi:57384), C24H33N7O19P3S, charge -5, SMILES CC(C)(COP(=O)([O-])OP(=O)([O-])OC[C@H]1O[C@@H](N2C=NC3=C2N=CN=C3N)[C@H](O)[C@@H]1OP(=O)([O-])[O-])[C@@H](O)C(=O)NCCC(=O)NCCSC(=O)CC(=O)[O-]
- 1,8-Dihydroxy-3-methylnaphthalene (MNXM12429; chebi:31041), C11H10O2, charge 0, SMILES CC1=CC2=C(C(O)=CC=C2)C(O)=C1
- CO2 (MNXM13; chebi:16526), CO2, charge 0, SMILES O=C=O
- CoA (MNXM727276; chebi:57287), C21H32N7O16P3S, charge -4, SMILES CC(C)(COP(=O)([O-])OP(=O)([O-])OC[C@H]1O[C@@H](N2C=NC3=C2N=CN=C3N)[C@H](O)[C@@H]1OP(=O)([O-])[O-])[C@@H](O)C(=O)NCCC(=O)NCCS
- O2 (MNXM735438; chebi:15379), O2, charge 0, SMILES O=O

The same reaction in each source database:
- ModelSEED rxn21129 (RXN-10796.c): Acetyl-CoA + 3 H+ + 5 Malonyl-CoA = O2 + 6 CoA + 6 CO2 + 1,8-Dihydroxy-3-methylnaphthalene
